Ligand: WF-47-JS03
Type: synthetic organic

Targets:
- ret proto-oncogene [RET] (inhibitor, inhibition; pIC50 9.0; human)
- ret proto-oncogene [RET] (inhibitor, inhibition; pIC50 9.1; human)